MNXR186079: reaction in the MetaNetX namespace

Reaction: N(6)-(dimethylallyl)adenosine 5'-diphosphate (MNXM2845) + Reduced flavin (MNXM728242) + O2 (MNXM735438) = 9-ribosyl-trans-zeatin 5'-diphosphate (MNXM3721) + Flavin (MNXM729101) + H2O (WATER)
Not balanced or not checked.
Compounds:
- N(6)-(dimethylallyl)adenosine 5'-diphosphate (MNXM2845; chebi:73533), C15H20N5O10P2, charge -3, SMILES CC(C)=CCNC1=NC=NC2=C1N=CN2[C@@H]1O[C@H](COP(=O)([O-])OP(=O)([O-])[O-])[C@@H](O)[C@H]1O
- Reduced flavin (MNXM728242; seedM:cpd21035), C12H11N4O2*, charge 0, SMILES [*]N1C2=CC(C)=C(C)C=C2NC2C(=O)NC(=O)N=C21
- O2 (MNXM735438; chebi:15379), O2, charge 0, SMILES O=O
- 9-ribosyl-trans-zeatin 5'-diphosphate (MNXM3721; chebi:87950), C15H20N5O11P2, charge -3, SMILES C/C(=C\CNC1=NC=NC2=C1N=CN2[C@@H]1O[C@H](COP(=O)([O-])OP(=O)([O-])[O-])[C@@H](O)[C@H]1O)CO
- Flavin (MNXM729101; seedM:cpd11630), C12H9N4O2*, charge 0, SMILES [*]N1C2=CC(C)=C(C)C=C2N=C2C(=O)NC(=O)N=C21
- H2O (WATER; mnx:WATER), H2O, charge 0, SMILES [H]O[H]

The same reaction in each source database:
- ModelSEED rxn45060: O2 + Isopentenyl-ADP + Reduced flavin = H2O + H+ + Flavin + trans-Zeatin riboside diphosphate
